MNXR173090: D-Glucose-1-phosphate phosphohydrolase

Reaction: beta-D-glucose + phosphate = alpha-D-glucose 1-phosphate + H2O
Mass and charge balanced.
Compounds:
- beta-D-glucose (MNXM1364060; chebi:15903), C6H12O6, charge 0, SMILES OC[C@H]1O[C@@H](O)[C@H](O)[C@@H](O)[C@@H]1O
- phosphate (MNXM9; chebi:43474), HO4P, charge -2, SMILES [H]OP(=O)([O-])[O-]
- alpha-D-glucose 1-phosphate (MNXM1364214; chebi:58601), C6H11O9P, charge -2, SMILES O=P([O-])([O-])O[C@H]1O[C@H](CO)[C@@H](O)[C@H](O)[C@H]1O
- H2O (WATER; mnx:WATER), H2O, charge 0, SMILES [H]O[H]
EC numbers: 3.1.3.10 (glucose-1-phosphatase)

The same reaction in each source database:
- ModelSEED rxn15030 (D-Glucose-1-phosphate phosphohydrolase; Glucose-1-phosphatase; R00304): H2O + Glucose-1-phosphate = Phosphate + beta-D-Glucose
